Pathway figure: Molecular mechanisms of Keap1-dependent and Keap1-independent modulation of Nrf2
Paper: Isoliquiritigenin as a modulator of the Nrf2 signaling pathway: potential therapeutic implications. Mangmang Qiu, et al. Front Pharmacol. 2024;15(NA). PMC11496173, F4
Possible Homo sapiens genes, matched automatically to the figure's text: CUL3, KEAP1, DLD, MAF

Caption: Molecular mechanisms of Keap1-dependent and Keap1-independent modulation of Nrf2. The regulation of Nrf2 involves both the Keap1-dependent and Keap1-independent pathways. Under normal physiological conditions, dimers of Keap1 exist in the cytoplasm and are substrate adapters protein for Cul3 E3 ubiquitin ligases. Nrf2 is ubiquitinated by E3 ubiquitin ligase, and degraded by the 26S proteasome. During oxidative stress, ROS can modify the reactive cysteine residues within Keap1, such as Cys151 in the BTB domain and Cys273, Cys288 in the IVR domain. This interaction disrupt the Keap1-Cul3-Rbx1 ubiquitin ligase complex and Nrf2 interaction, leading to the dissociation of Nrf2 from Keap1. When Nrf2 dissociates from Keap1, it translocates into the nucleus where it forms heterodimers with Maf proteins within the Neh1 domain. In promoter regions, Nrf2 forms a complex with the ARE, thereby enhancing the antioxidant capacity by facilitating transcription of downstream antioxidant genes. Nrf2 can also be activated via the autophagy-lysosome pathway. The protein p62 serves as a selective autophagy receptor, facilitating the targeting of ubiquitinated substrates to autophagosomes for degradation. This interaction facilitates the integration of Keap1 into the autophagosome for degradation through the autophagy pathway, resulting in the separation of Nrf2 and Keap1 and thereby promoting the expression of antioxidant enzyme genes. miRNA plays a key role in the regulation of Nrf2 and contributes to its antioxidant capacity
